Regulon: RosR regulon
Organism: Corynebacterium kroppenstedtii DSM 44385
Source: RegPrecise 3
Regulator type: Transcription factor
Regulation mode: repressor
Size: 5 genes in 4 operons
Method: comparative genomics reconstruction; positions are relative to the first gene's start codon
Biological process: Peroxide stress response
Effector: Hydrogen peroxide; Manganese ion, (Mn2+); Iron ion, (Fe2+)
Regulator family: MarR
Regulator locus tag: ckrop_0692
Regulog: RosR - Corynebacteriaceae

Regulated operons:
- rosR. Site: TTTATGATACATCAACTA at -176 (score 5.3). Genes: rosR (ckrop_0692): Peroxide stress response transcriptional regulator RosR, MarR family.
- cg1322. Site: TAGTTGATGTGTCACATA at -64 (score 5). Genes: cg1322 (ckrop_0391): Predicted polyisoprenoid-binding protein.
- ywcH-msuE. Site: TTGTTGATATGTCATGTA at -54 (score 5.6). Genes: ywcH (ckrop_1424): Predicted monooxygenase; msuE (ckrop_1423): FMN reductase (EC 1.5.1.29).
- poxB. Site: TAGTTGATGTATCATAAA at -202 (score 5.3). Genes: poxB (ckrop_0693): Pyruvate oxidase (EC 1.2.2.2).
